Pathway: XMP biosynthesis via salvage pathway
Organism: Buchnera aphidicola subsp. Schizaphis graminum (strain Sg)

Class: Purine metabolism

Sub-pathway: XMP from xanthine
Step 1 of 1: Xanthine-guanine phosphoribosyltransferase, gene gpt (BUsg_242), UniProt Q8K9R8, EC 2.4.2.-, 2.4.2.22
  guanine + 5-phospho-alpha-D-ribose 1-diphosphate => GMP + diphosphate [RHEA:25424]
  xanthine + 5-phospho-alpha-D-ribose 1-diphosphate => XMP + diphosphate [RHEA:10800]
  hypoxanthine + 5-phospho-alpha-D-ribose 1-diphosphate => IMP + diphosphate [RHEA:17973]
  Cofactors: Mg(2+)
  Location: Cell inner membrane; Peripheral membrane protein
  Function: Purine salvage pathway enzyme that catalyzes the transfer of the ribosyl-5-phosphate group from 5-phospho-alpha-D-ribose 1-diphosphate (PRPP) to the N9 position of the 6-oxopurines guanine and xanthine to form the corresponding ribonucleotides GMP (guanosine 5'-monophosphate) and XMP (xanthosine 5'-monophosphate), with the release of PPi. To a lesser extent, also acts on hypoxanthine.
  Evidence for the pathway: by sequence model
